Left side:
- D-5-[2-(methylsulfanyl)ethyl]hydantoin [(R)-5-[2-(methylthio)ethyl]hydantoin]: CHEBI:137150; formula C6H10N2O2S, charge 0; SMILES CSCC[C@H]1NC(=O)NC1=O
Right side:
- L-5-[2-(methysulfanyl)ethyl]hydantoin [(S)-5-[2-(methylthio)ethyl]hydantoin]: CHEBI:137117; formula C6H10N2O2S, charge 0; SMILES CSCC[C@@H]1NC(=O)NC1=O
Reaction SMILES (left to right): CSCC[C@H]1NC(=O)NC1=O>>CSCC[C@@H]1NC(=O)NC1=O
Status: approved, chemically balanced.

Enzymes curated in Swiss-Prot (1 proteins, 1 organisms):
- Pseudomonas sp. (strain NS671): hyuE, Hydantoin racemase (Q00924; experimental; PMID:1339422, PMID:1459947)

Literature: PMID:1459947, PMID:1339422

These participants make up RHEA:83951: D-5-[2-(methylsulfanyl)ethyl]hydantoin = L-5-[2-(methysulfanyl)ethyl]hydantoin
Gene Ontology function: GO:0036348 hydantoin racemase activity
Specific form of: a D-5-monosubstituted hydantoin = a L-5-monosubstituted hydantoin (RHEA:46624)
